Curated chemical-gene interactions, Comparative Toxicogenomics Database (part 1 of 6)
Organism: Mus musculus

The compound results in decreased expression of mRNA:
- Aaas, Abat, Abcc1, Abcg1, Adam10, Adam8, ADH6, Agps, Aldh7a1, ALG1L, Amacr, Anapc5, Ano3, Aplp1, Arl13b, Atat1, Atoh1, Atp11c, B3galt5, Bbs4, Bcr, Bgn, BISPR, Bmpr1a, Btnl1, C17ORF78, C4ORF48, Ca2, Ccdc32, Ccl24, Ccn4, Cdhr3, Cdon, Cdx2, Cfap221, Chka, CHRFAM7A, Chrna7, Cmss1, Coa7, Commd6, Comt, Copb2, Cox7a2l, Coxfa4l3, Crnde, CRYZL2P, CTC-338M12.4, Ctsh, Ctso, Cxcl1, CXCL8, Cybrd1, CYP3A7, Cystm1, Dazap1, Ddc, Ddx41, DHRS4-AS1, Dhx9, Dipk1a, Dlg3, Dmkn, Dnajb6, Dpep1, Dpt, Dpy19l1, Dram1, Ebpl, Eif2ak1, EIF3J-DT, Elapor2, Elavl4, EP400P1, Ephb4, Ext2, Fabp1, Fabp2, Fam199x, FAM200B, FAM201A, Fam217b, FAM27C, Fastk, Fbxw4, Ffar2, Flna, Flnb, Fryl, Ftsj1, Gca, Ggh, Gimd1, Grhpr, GTF2IP1, Guk1, H3-3B, HCP5, HLA-B, HLA-F, H13, Hnrnpa1l2-ps, Hnrnpr, Hopx, Hotair, Hspa8, Ifi44, Ift122, Il17rd, IQCH-AS1, Itgb1bp1, Jak1, Kctd12, Kdelr3, Kmt2a, Ldlrad4, Lhfpl2, LINC00339, LINC00630, LINC00665, LINC01232, LINC01234, LINC01355, LINC01819, LINC02043, LINC02253, LINC02605, LINC02631, LINC03040, Loxl4, Lpcat1, Lpcat4, Lrrc31, Dnaaf11, Lypd6, Lypd6b, Lypd8, Map2k6, MAPKAPK5-AS1, Mccc2, Mdn1, Meaf6, Mep1a, MIR181A1HG, Mkrn3, Mlf1, Ms4a8a, Mtch2, Mtif3, Mtrf1l (PMID 39716349)
- Mx2, Myc, Myo18a, Myo1e, Nampt, Nav1, NCK1-DT, Ncmap, Ndufc1, Nenf, NINJ2-AS1, Npy1r, Npy6r, Nubpl, NUDT16L2P, Oc90, Or51e1, Osbpl9, P2ry1, P3h2, Palld, PAX8-AS1, Pcgf6, Pck1, Pdcd6ip, Pdzd8, Phldb1, Phldb2, Pigr, Pld1, Plk3, PMS2P1, Polr2c, Pou2f1, Ppm1k, Ppp2r5e, Prlr, PRR5-ARHGAP8, Prrc2c, Prss16, Psmb9, Ptprk, Rab11fip5, Rab5c, RALY-AS1, Rap1gds1, Rasl11a, RELA-DT, Rep15, Rnf220, RNF32-DT, Rpa3, Rpl21, Rpl41, Rps29, Rwdd3, Rybp, Sbspon, Scarb2, Scd1, SCTR-AS1, Septin7, SERPINB1, Sh3yl1, Shmt2, Sik3, Sirpa, Slc1a4, Slc1a7, Slc67a1, SLC25A5-AS1, SLC2A1-DT, Slc4a4, Slc7a2, Slc7a9, Smarca2, Snhg8, Snrpe, Sntn, Soat1, Sord, Spink4, SPRY4-AS1, Sst, STAG3L2, Stpg1, Sub1, Taf1, Taf1d, Tdrd7, Tent5c, Tex264, Tff3, Tle2, Tm7sf2, Tmcc3, Tmem109, Tmem11, Tmem132a, Tmem254, Tmem80, Tmem98, Tomm7, Tox4, Tpd52l1, Tppp3, TRIM16L, Trim31, Trim44, Trpa1, TVP23C-CDRT4, Ubb, Ube2l6, Ubr4, Ufc1, Ugt2a3, UGT2B15, Ugt2b5, Usp18, Vps26c, Vps35, Vrk3, Wdr45b, Yipf6, Zcchc9, Zdhhc20, ZDHHC8BP, Zfas1, Zfp146, ZNF215, ZNF300, ZNF793 (PMID 39716349)
- Abcc4, Adipoq, Akap8, Aldh1a7, Aldh3a1, Alox15, Alpk2, Angptl7, Ano4, Arl3, Arnt2, Arxes1, Atp7a, Atp8a1, Axin2, Bfar, Bhlhe41, Cabp1, Cacnb2, Ca3, Ccnjl, Cd5l, Cep112, Cep350, Cfd, Chad, Chi3l1, Chrdl1, Cilp2, Clec3a, Col12a1, Comp, Cped1, Cpxm2, Cyb561d1, Cyp1a1, Cyp2e1, D5Ertd579e, Dexi, Dnaja1, Ebna1bp2, Ecrg4, Edn3, Epb41, Erdr1x, Fabp7, Fbxw5, Fmod, Gbe1, Gprasp1, Gtf2h2, Hapln1, Hmcn2, Hmgxb3, Igfals, Il18r1, Ing2, Insrr, Kcnb1, Kcnv2, Lnpep, Lnpk, Lrrn4, Lsm2, Macrod2, Mbtd1, Med23, Megf6, Mettl2, Mir100hg, Mir135a-2, Mir1982, Mir34a, Mtf2, Myh7, Ndufs2, Niban1, Niban2, Npr3, Nrg1, Olfm1, Pappa2, Patz1, Pax3, Pirt, Plekhm3, Pmm1, Ppil1, Prg4, Prss35, Rbl2, Retn, Rnf182, Rspo3, Sdk2, Sec16a, Sec62, Set, Sharpin, Shisa9, Smpdl3b, Sntg2, Sox10, Sp3, Spp1, Sprn, Tesmin, Tiam1, Tmem87a, Tmprss13, Trpc2, Ttc38, Tyrp1, Ubl3, Ucma, Usp35, Vapb, Vps39, Wnt2b, Zc3h11a, Zc3h8, Zcchc17, Zranb3 (PMID 35676786)
- Abcc5, Arpc5l, Atp5mc2, Ccl27a, Cttnbp2nl, Eqtn, Heatr6, Hook2, Itpr2, Lce1d, Lcorl, Map4k2, Mettl22, Naglu, Pgm2, Pias2, Rad51c, Rhobtb1, Slc25a37, Taf15, Timp3, Trim39, Trpc1, Ube2b, Zbtb21, Zfp982 (PMID 29095437)
- Adcy1, Als2, Anks1b, Braf, Cacna1a, Cacna1c, Camk2d, Creb1, Crebbp, Dlg1, Dlg2, Gria1, Gria2, Grid2, Grin1, Grm1, Igf1r, Itpr1, Plcb1, Plcb4, Prkca, Rps6ka3, Shank2, Sod2, Uqcrq (PMID 24831965)
- Atp5f1a, Atp5if1, Atp5mc1, Cox17, Cox6a2, Ndufa12, Ndufab1, Ndufb2, Sdha, Uqcr11 (PMID 19422848)
- Akt1, Cldn5, Mtor, Ocln, Pdpk1, Pik3r1, Tjp1, Tjp2 (PMID 30032600)
- Alox5, Cyp2c23, Cyp2c29, Cyp2d10, Cyp2j5, Cyp4a12a, Ptgs1 (PMID 38758479)
- Acaca, Cpt1a, Fasn, Ppara, Scd1 (PMID 30237538)
- Bad, Casp1, Casp2, Rad52, Xpa (PMID 15073043)
- Camk4, Fos, Fosb, Jun, Junb (PMID 19410645)
- Arg1, Bcl2l1, Cybb (PMID 28454374)
- Cyp11a1, Cyp17a1, Hsd3b6 (PMID 18630931)
- Dbh, Th, Tph1 (PMID 23392890)
- Foxp3, Ifng, Il2 (PMID 23802174)
- Il10, Il1b, Tnf (PMID 27461142)
- Il4, Il4ra, Tnfrsf1b (PMID 12243866)
- Mmp9, Tgfb1, Vegfa (PMID 23210436)
- Nanog, Pou5f1, Zfp42 (PMID 29767511)
- Abca1, Srebf1 (PMID 20339114)
- Gabbr2, Gad2 (PMID 37402917)
- Gck, Pklr (PMID 30362509)
- Kcnq1ot1, Sirt1 (PMID 36707890)
- Mcl1, Nqo1 (PMID 21533816)
- Prdx2, Sod1 (PMID 21173536)
- Aldh1a1 (PMID 24061648)
- Atp2a2 (PMID 34091186)
- Bcl2 (PMID 24157283)
- Csf2 (PMID 29049341)
- Ddx3y (PMID 22581830)
- Dnmt1 (PMID 23159075)
- Ifnb1 (PMID 38684648)
- Nos2 (PMID 20693187)
- Thrb (PMID 23392932)

The compound results in increased expression of mRNA:
- Abhd5, Acly, Adam19, Adgre5, ADNP-AS1, Agl, Agtpbp1, AHSA2P, Akr1c6, AKR1C2, AKR1C3, Aldh18a1, Aldh3a1, Als2cl, ANKRD18A, Ankrd23, Ankrd28, Ankrd54, Arf1, Arhgap39, Arhgef11, Arid2, Asb8, Atp6v1e1, Spmip1, Atxn7, Qtgal, B4galt3, Bcl7b, Bdh1, Best1, Birc7, Brd8, Btaf1, C2cd3, C4bp, C4bp-ps1, CASC19, CBR3-AS1, Ccdc14, Ccnd3, Ccnjl, Cdc25b, Cdk10, Cdr2, Cfdp1, Chd2, Clcf1, Cldn2, Clip4, Clpb, COMMD3-BMI1, Cpne7, Creb1, Crls1, CYP2C18, Dctn1, Dok7, Drg1, Ndrg1, Dusp8, Eef1a2, Ehmt1, Eid3, Ell3, EOLA1-DT, Ephx1, Ercc5, Ern1, Exosc2, Eya3, EYS, Fads3, Fam120a, Fam120aos, Fam220a, FAM86C1P, Fbh1, Fbxl8, Fbxo38, Fkbp7, Fpgs, Fscn2, Fzd3, G6pdx, Garem1, GARS1-DT, Gclm, Gfod1, Gli2, Gpr75, Gtf2i, GTF2IP12, GTF2IP13, Hes7, Hsd17b12, HSPA6, Ier5l, Inip, Irf8, Itgb4, Kank2, Kansl1, KCNIP4-IT1, Kcp, Kctd20, Kdsr, Khdc4, Klhl42, Lcat, Ldb3, Lemd3, Lhfpl5, LINC00174, LINC00467, LINC00511, LINC00662, LINC01128, LINC01270, LINC01515, LINC01605, LINC02604, LUCAT1, Macf1, Mad1l1, MAGEA12, Maged2, Malat1, Mapkap1, Mark3, Marveld1, METTL14-DT, Mib2, Morrbid, MKLN1-AS, Mlph, Mrps2, MT1E, MT1F, MT1G, MT1X, MT2A, Mvp, Naa20, Nans, Ndufs2, Neat1, Nectin1, Nit1, Nnt, NOP14-AS1 (PMID 39716349)
- Nop53, Nop56, NPIPB11, NPIPB3, NUTM2A-AS1, Nvl, Padi1, Pank2, Parp8, Pbx3, Pcdhac1, Pitpnm2, Plcb1, Plxna3, Poc1b, Pofut2, Ppfia4, PPIEL, Prom2, Prr5, Prxl2b, Psma7, Pygb, Rap1gap2, Rbm3, Rbm6, Rinl, RNASET2, Rnf223, Rprd2, Rps8, Rptor, Rtel1, Rusc2, Samd4b, Sec31b, Selenoo, Selenop, Serpine1, Sik1, Slc11a2, Slc25a22, Slc37a4, Slc43a1, Slc50a1, Slc6a20b, Slc6a8, Slc9a4, Slc9a6, Smad4, Snhg15, Snhg17, Snhg20, SNHG29, Snx21, Socs3, Sptlc1, SSTR5-AS1, St3gal6, St7, Stat2, Stat3, STX18-AS1, Sugp2, SUGT1P4-STRA6LP-CCDC180, SULT1A3, SULT1C3, Surf2, Sympk, Tapbpl, Tas2r105, Tbc1d1, TBC1D3I, TCN1, Timm17a, Tlr6, Tmem138, TMEM147-AS1, Tmem198b, Tmx3, Tns3, Top3a, Trnau1ap, Tsnax, Tspoap1, TTC28-AS1, Ttc7, UBL7-DT, Ufsp2, UGT1A3, Ugt1a5, Ugt1a6a, Uhrf2, Vamp1, Vcan, Vmp1, Vps13b, Wnt7b, Wwp2, Zdhhc5, ZEB1-AS1, ZNF469, ZNF644 (PMID 39716349)
- Acadl, Acox1, Acox2, Acsf3, Adam17, Adprs, Ankrd29, Apbb2, Arid4a, Arrdc2, Cc2d2a, Cd300ld5, Cdk2ap2, Ces2e, Cfap54, Col16a1, Commd3, Cox10, Ctdspl2, Ctnnd1, Dbil5, Derl1, Dip2b, Dtymk, Eml1, Epb41l5, Etfa, Fam107a, Fgf6, Flna, Frmd4b, Fut8, Gapdh, Gsto1, Hdac10, Hira, Hps4, Ifi208, Ift140, Ints6, Irf4, Islr2, Itga9, Kdm7a, Klhl3, Lfng, Lmf1, Lpin3, Map3k12, Map3k6, Mcf2l, Med13, Mir12199, Mir122, Mir155, Mir1948, Mir1949, Mir216a, Mir421, Mir582, Mir690, Mir6944, Ms4a4a, Msl1, Mta1, Mtarc2, Mx1, Ndel1, Ndrg3, Neu2, Nr4a3, Nthl1, Plxnb1, Ppp5c, Prpf40a, Ptpru, Rabl6, Rapgef3, Rnaset2b, Rnf130, Rph3al, Rpl23, Sap25, Scml4, Serpina3k, Sez6l2, Ska3, Slc15a2, Slc44a5, Snurf, Socs2, Srp14, Stac3, Taf9, Tapbp, Tbc1d10a, Tfb2m, Timm23, Tmem150c, Tnks2, Trappc8, Trim14, Trpv4, Ttc7b, Tvp23b, Txnip, Ube2n, Ube3a, Usp28, Usp46, Xpnpep1, Zfp410, Zfp451, Zfp518a, Zmym1, Zmym4, Znrf3 (PMID 35676786)
- Aen, Cby1, Cdip1, Ckap2, Cptp, Creb3l2, Cyp4f37, Denr, Dhx9, Dpep1, Eda2r, Faap20, Gcnt3, Gspt1, Jkamp, Lmna, Mctp2, Med29, Myzap, Pdrg1, Phlda3, Pilra, Pmm2, Ppm1d, Rnasel, Scd3, Skp2, Srr, St3gal2, Trim21, Uap1l1, Vps53, Zfp715 (PMID 29095437)
- Abcb1b, Abcc1, Abcc2, Abcc4, Abcc5, Abcc6, Aqp3, Aqp7, Aqp9, Cyp1b1, Cyp2a4, Cyp2a5, Cyp2b10, Cyp2b9, Cyp2c39, Cyp2c40, Cyp2j13, Cyp2j6, Cyp2j9, Cyp3a11, Cyp3a13, Cyp4a10, Cyp4a14, Cyp4f16, Cyp4f18, Ptgs2 (PMID 38758479)
- Ccnd1, Ccnd2, Cd14, Cdkn1a, Egf, Egr1, Esr1, Flt1, Gpx3, Gsta2, Hoxd4, Icam1, Igfbp1, Il6st, Krt18, Nfkb1, Nr1h2, Rela, Rora, Tek (PMID 15073043)
- Camk2g, Casp12, Casp3, Ern2, Itpr2, Mapk8, Ryr2, Trp53 (PMID 34091186)
- Atg12, Atg5, Becn1, Map1lc3a, Map1lc3b, Prkaa1 (PMID 30032600)
- Afp, Gadd45a, Gata4, Gata6, Ihh (PMID 29767511)
- Atf4, Atf6, Bbc3, Slc38a2, Trib3 (PMID 23892647)
- Atg13, Pdk1, Pik3r1, Tsc2, Ulk1 (PMID 32112876)
- Bak1, Bax, Ddit3, Hsp90b1, Hspa5 (PMID 21533816)
- Cxcl10, Cxcl11, Cxcl12, Cxcl9, Sting1 (PMID 38684648)
- Fbp1, Foxo1, G6pc1, Pck1, Ppargc1a (PMID 30362509)
- Ccl2, Il6, Nfe2l2, Vegfa (PMID 22488045)
- Id2, Pml, Setdb1 (PMID 21921037)
- Atg7, Pdpk1 (PMID 32781346)
- Il10, Tgfb1 (PMID 23802174)
- Il1b, Tnf (PMID 33846815)
- Mgst1, Nqo1 (PMID 26187899)
- Ndufs8, Pla2g4a (PMID 24831965)
- As3mt (PMID 35226250)
- Atg3 (PMID 31846860)
- Cyp1a2 (PMID 37423394)
- Gclc (PMID 29049341)
- Hadh (PMID 30237538)
- Hmox1 (PMID 18336854)
- Lamp1 (PMID 33462182)
- Mir34a (PMID 36707890)
- Msra (PMID 31473893)
- Ptprc (PMID 25410152)
- Rhox5 (PMID 19679824)
- Sdha (PMID 19422848)
- Sqstm1 (PMID 30225639)
- Xbp1 (PMID 24157283)

The compound results in decreased expression of protein:
- Bdnf, Esr1, Grin2b (PMID 34050381)
- Cebpa, Pparg, Rxra (PMID 15916724)
- Csf2, Ifng, Il2 (PMID 29049341)
- Abca1, Srebf1 (PMID 20339114)
- Adipoq, Ins1 (PMID 25859628)
- Bcl2l1, Birc5 (PMID 28587418)
- Camk2a, Plcb4 (PMID 24831965)
- Dnm1l, Ppargc1a (PMID 29867492)
- Dnmt1, Dnmt3b (PMID 19679824)
- Fut4, Pou5f1 (PMID 29767511)
- Gabbr2, Gad2 (PMID 37402917)
- Il10, Tnf (PMID 28454374)
- Mmp9, Tgfb1 (PMID 23210436)
- Mtor, Ocln (PMID 30032600)
- Nfe2l2, Txn1 (PMID 24157283)
- Pcna, Xiap (PMID 21565247)
- Tjp1, Tjp2 (PMID 32683294)
- Alad (PMID 25542264)
- Alb (PMID 35088608)
- Ar (PMID 28956719)
- Atp2a2 (PMID 34091186)
- Bax (PMID 10712780)
- Bcl2 (PMID 10721769)
- Camk4 (PMID 19410645)
- Casp9 (PMID 18336854)
- Cat (PMID 28803342)
- Ddx3y (PMID 22581830)
- Egfr (PMID 23029451)
- Il19 (PMID 37166470)
- Itgam (PMID 27461142)
- Kit (PMID 20609355)
- Lgals1 (PMID 21596116)
- Lhb (PMID 18630931)
- Mki67 (PMID 31421153)
- Mmp2 (PMID 19822495)
- Mpo (PMID 20693187)
- Pin1 (PMID 30093655)
- Pml (PMID 18469801)
- Sdha (PMID 19422848)
- Sirt1 (PMID 36707890)
- Slc2a2 (PMID 30362509)
- Sqstm1 (PMID 29111283)
- Thrb (PMID 23392932)
- Tlr4 (PMID 38237221)
- Vegfa (PMID 17007042)

The compound results in increased expression of protein:
- Adgre1, Ctsb, Il10, Il1b, Il6, Lamp1, Map1lc3b, Mpo, Nlrp3, Tnf (PMID 30237538)
- Ccl11, Ccl5, Ccl7, Csf3, Hmgb1 (PMID 37166470)
- Alkbh5, As3mt, Casp1, Mettl14 (PMID 35226250)
- Hsp90b1, Hspa9, Ncf1, Ncf2 (PMID 27638049)
- Atf4, Ddit3, Hspa5 (PMID 23892647)
- Mapk8, Ryr2, Trp53 (PMID 34091186)
- Mfn1, Mfn2, Opa1 (PMID 29867492)
- Atg12, Becn1 (PMID 30032600)
- Ccnd1, Esr1 (PMID 15073043)
- Fbxo32, Trim63 (PMID 32184170)
- Hif1a, Vegfa (PMID 15888669)
- TNFRSF10A, Tnfrsf10b (PMID 28587418)
- Acta2 (PMID 30677399)
- Bax (PMID 21565247)
- Bcl2 (PMID 10712780)
- Capn1 (PMID 27461142)
- Casp3 (PMID 20693187)
- Cdkn1a (PMID 15916724)
- Cyp1a2 (PMID 37423394)
- Hmox1 (PMID 18336854)
- Itgam (PMID 20609355)
- Keap1 (PMID 33846815)
- Msra (PMID 31473893)
- Mylk (PMID 32683294)
- Nfe2l2 (PMID 22488045)
- Nme1 (PMID 19822495)
- Nqo1 (PMID 26187899)
- Ptprc (PMID 25410152)
- Rhox5 (PMID 19679824)
- Sqstm1 (PMID 24801902)
- Tlr4 (PMID 33603344)
- Xbp1 (PMID 24157283)

The compound affects the expression of mRNA:
- ABCA10, Bdnf-as, C19ORF48P, CCDC18-AS1, CKMT2-AS1, ENTPD1-AS1, ERVK13-1, FGD5-AS1, Ftx, GMDS-DT, HCG18, Hdgf, Hottip, ID2-AS1, Jpx, LINC00963, LINC02021, MCM3AP-AS1, Nfatc3, OLMALINC, PAXBP1-AS1, PCBP1-AS1, Pdlim5, Pvt1, Mnmip1, SLC12A2-DT, Snhg1, Stat1, TARID, Tbcd, THUMPD3-AS1, Tpm4, Tug1, UCA1, Wdr4, Xist, Zswim8 (PMID 39716349)
- Cyp1a1, Cyp2b19, Cyp2c38, Cyp4f13 (PMID 38758479)
- Ifng, Tgfb1, Tnf (PMID 19545743)
- Msrb1, Msrb2 (PMID 31473893)
- Mtor (PMID 32112876)
- Nadk2 (PMID 35676786)

The compound results in increased phosphorylation of protein:
- Akt1, Mapk1, Mapk3, Mapk8, Mapk9, Rxra (PMID 15688020)
- Cd274, Irf3, Sting1, Tbk1 (PMID 38684648)
- Eif2s1, Trp53 (PMID 27638049)
- Jak2, Stat3 (PMID 35088608)
- Chek1 (PMID 16891316)
- Eif2a (PMID 23892647)
- Eif2ak3 (PMID 29111283)
- Elk1 (PMID 32683294)
- Gsk3b (PMID 30362509)
- Itpr1 (PMID 27461142)
- Rela (PMID 22488045)

The compound results in increased activity of protein:
- Casp6, Casp7, Parp1 (PMID 24157283)
- Casp8, Casp9 (PMID 21565247)
- Atr (PMID 16891316)
- Casp1 (PMID 9734658)
- Casp3 (PMID 15688020)
- Cat (PMID 31846860)
- Glb1 (PMID 36801614)
- Gpt (PMID 33846815)

The compound affects the localization of protein:
- Ahr, Nfe2l2 (PMID 39630573)
- Bax, Ddit3 (PMID 27461142)
- Cycs (PMID 15979664)
- Nfkb1 (PMID 25410152)
- Prkn (PMID 24801902)
- Setdb1 (PMID 21921037)
- Tfeb (PMID 33462182)

The compound results in increased expression of protein modified form:
- Casp12, Casp3 (PMID 23664956)
- Eif2ak3, Itpr1 (PMID 27638049)
- Casp1 (PMID 35226250)
- Casp9 (PMID 28587418)
- H2ax (PMID 28265077)
- Parp1 (PMID 29095437)

The compound results in decreased phosphorylation of protein:
- Map2k1, Stat3 (PMID 28454374)
- Mapk1, Mapk3 (PMID 21533816)
- Akt1 (PMID 20299303)
- Gys1 (PMID 30362509)
- Mtor (PMID 33462182)

The compound results in increased cleavage of protein:
- Bcl2, Casp3, Parp1 (PMID 15761769)
- Casp12 (PMID 27461142)
- Casp9 (PMID 24801902)
- Map1lc3b (PMID 30677399)
- Nanog (PMID 29767511)

The compound results in decreased activity of protein:
- Cat (PMID 18332854)
- Fos (PMID 29049341)
- Gapdh (PMID 15916724)
- Gsr (PMID 18715643)
- Mapk7 (PMID 15761769)
- Tert (PMID 18336854)

The compound affects the expression of protein:
- Lamp1, Sqstm1 (PMID 33462182)
- Msra, Msrb1 (PMID 31473893)
- Fasl (PMID 25410152)

The compound results in increased secretion of protein:
- Hmgb1, Ifnb1 (PMID 38684648)
- Il18, Il1b (PMID 35226250)
- Vegfa (PMID 15888669)

The compound results in decreased expression of:
- Il18, Il1b, Il23a, Tnf (PMID 20693187)

The compound results in increased degradation of protein:
- Casp12 (PMID 24157283)
- Pml (PMID 21921037)

The compound results in increased acetylation of protein:
- H3f4, H4c16 (PMID 19679824)

The compound results in increased localization of protein:
- Calr (PMID 38684648)

The compound results in increased stability of mRNA:
- Cyp1a1 (PMID 37423394)

The compound affects the expression of protein modified form:
- Dnm1l (PMID 27638049)

The compound results in decreased methylation of promoter:
- Esr1 (PMID 15073043)

The compound results in increased expression of mRNA alternative form:
- Gucy1a2 (PMID 35676786)

The compound results in decreased secretion of protein:
- Ins1 (PMID 21145380)

The compound results in increased lipidation of protein:
- Map1lc3b (PMID 29111283)

The compound affects the activity of protein:
- Mapk1 (PMID 15761769)

The compound results in decreased expression of mRNA alternative form:
- Pard3 (PMID 35676786)

The compound results in increased ubiquitination of protein:
- Vdac1 (PMID 24801902)

Interactions in context:
- ABCC1 protein results in increased transport of the compound (PMID 22699396)
- Metformin inhibits the reaction [the compound results in decreased expression of ABCC5 mRNA] (PMID 29095437)
- [the compound co-treated with Bleomycin] results in decreased expression of ACTA2 mRNA (PMID 24762191)
- Taurine inhibits the reaction [the compound results in increased expression of ACTA2 protein] (PMID 30677399)
- Taurine inhibits the reaction [the compound results in increased expression of ADGRE1 protein] (PMID 30237538)
- Metformin inhibits the reaction [the compound results in increased expression of AEN mRNA] (PMID 29095437)
- AHR protein promotes the reaction [the compound results in increased expression of NQO1 protein] (PMID 39630573)
- the compound results in increased expression of and results in increased localization of AHR protein (PMID 37423394)
- 2-(4-morpholinyl)-8-phenyl-4H-1-benzopyran-4-one promotes the reaction [the compound results in decreased phosphorylation of AKT1 protein] (PMID 33462182)
- the compound inhibits the reaction [AKT1 protein binds to PPARG protein] (PMID 15916724)
- the compound inhibits the reaction [Glycerol results in increased phosphorylation of AKT1 protein] (PMID 20299303)
- the compound promotes the reaction [Reserpine results in decreased phosphorylation of AKT1 protein] (PMID 26114099)
- the compound results in increased expression of and results in increased phosphorylation of AKT1 protein (PMID 15916724)
- Genistein inhibits the reaction [the compound results in increased phosphorylation of AKT1 protein] (PMID 21078540)
- Taurine inhibits the reaction [the compound results in decreased phosphorylation of AKT1 protein] (PMID 30362509)
- beta Carotene inhibits the reaction [the compound results in decreased expression of ALAD protein] (PMID 25542264)
- baicalin inhibits the reaction [the compound results in decreased expression of ALB protein] (PMID 35088608)
- the compound affects the reaction [[APOE protein affects the susceptibility to Dietary Fats] which affects the cleavage of CASP3 protein] (PMID 38237221)
- the compound affects the reaction [[APOE protein affects the susceptibility to Dietary Fats] which affects the cleavage of IL1B protein] (PMID 38237221)
- the compound affects the reaction [[APOE protein affects the susceptibility to Dietary Fats] which affects the expression of CD36 mRNA] (PMID 38237221)
- the compound affects the reaction [[APOE protein affects the susceptibility to Dietary Fats] which affects the expression of CD36 protein] (PMID 38237221)
- the compound affects the reaction [[APOE protein affects the susceptibility to Dietary Fats] which affects the expression of IL10 mRNA] (PMID 38237221)
- the compound affects the reaction [[APOE protein affects the susceptibility to Dietary Fats] which affects the expression of IL10 protein] (PMID 38237221)
- the compound affects the reaction [[APOE protein affects the susceptibility to Dietary Fats] which affects the expression of IL1B mRNA] (PMID 38237221)
- the compound affects the reaction [[APOE protein affects the susceptibility to Dietary Fats] which affects the expression of IL6 mRNA] (PMID 38237221)
- the compound affects the reaction [[APOE protein affects the susceptibility to Dietary Fats] which affects the expression of IL6 protein] (PMID 38237221)
- the compound affects the reaction [[APOE protein affects the susceptibility to Dietary Fats] which affects the expression of NLRP3 mRNA] (PMID 38237221)
- the compound affects the reaction [[APOE protein affects the susceptibility to Dietary Fats] which affects the expression of NLRP3 protein] (PMID 38237221)
- the compound affects the reaction [[APOE protein affects the susceptibility to Dietary Fats] which affects the expression of TNF mRNA] (PMID 38237221)
- Metformin inhibits the reaction [the compound results in decreased expression of ARPC5L mRNA] (PMID 29095437)
- the compound promotes the reaction [AS3MT protein binds to NLRP3 protein] (PMID 35226250)
- 1,2-Dihydroxybenzene-3,5-Disulfonic Acid Disodium Salt inhibits the reaction [the compound results in increased expression of ATF4 protein] (PMID 23892647)
- 4,4'-Diisothiocyanostilbene-2,2'-Disulfonic Acid inhibits the reaction [the compound results in increased expression of ATF4 protein] (PMID 27638049)
- [the compound results in increased abundance of Reactive Oxygen Species] which results in increased expression of ATF4 protein (PMID 23892647)
- the compound results in increased expression of and affects the localization of ATF4 protein (PMID 27461142)
- ATF4 protein affects the reaction [the compound results in decreased expression of IL1B mRNA] (PMID 27461142)
- ATF4 protein affects the reaction [the compound results in decreased expression of ITGAM protein] (PMID 27461142)
- ATF4 protein affects the reaction [the compound results in increased cleavage of CASP3 protein] (PMID 27461142)
- ATF4 protein affects the reaction [the compound results in increased expression of IL10 mRNA] (PMID 27461142)
- ATF4 protein affects the reaction [the compound results in increased expression of TGFB1 mRNA] (PMID 27461142)
- ATF4 protein affects the reaction [the compound results in increased expression of TNF mRNA] (PMID 27461142)
- ATF4 protein promotes the reaction [the compound affects the expression of DNM1L protein modified form] (PMID 27638049)
- ATF4 protein promotes the reaction [the compound results in increased expression of and affects the localization of BAX protein] (PMID 27638049)
- ATF4 protein promotes the reaction [the compound results in increased expression of and affects the localization of CYCS protein] (PMID 27638049)
- ATF4 protein promotes the reaction [the compound results in increased expression of and affects the localization of RAC1 protein] (PMID 27638049)
- ATF4 protein promotes the reaction [the compound results in increased expression of CAPN1 protein] (PMID 27638049)
- ATF4 protein promotes the reaction [the compound results in increased expression of CASP12 protein modified form] (PMID 27638049)
- ATF4 protein promotes the reaction [the compound results in increased expression of CASP3 protein modified form] (PMID 27638049)
- ATF4 protein promotes the reaction [the compound results in increased expression of DDIT3 protein] (PMID 27638049)
- ATF4 protein promotes the reaction [the compound results in increased expression of EIF2AK3 protein modified form] (PMID 27638049)
- ATF4 protein promotes the reaction [the compound results in increased expression of HSP90B1 protein] (PMID 27638049)
- ATF4 protein promotes the reaction [the compound results in increased expression of HSPA5 protein] (PMID 27638049)
- ATF4 protein promotes the reaction [the compound results in increased expression of HSPA9 protein] (PMID 27638049)
- ATF4 protein promotes the reaction [the compound results in increased expression of ITPR1 protein modified form] (PMID 27638049)
- ATF4 protein promotes the reaction [the compound results in increased expression of NCF1 protein] (PMID 27638049)
- ATF4 protein promotes the reaction [the compound results in increased expression of NCF2 protein] (PMID 27638049)
- ATF4 protein promotes the reaction [the compound results in increased phosphorylation of TP53 protein] (PMID 27638049)
- Thioctic Acid inhibits the reaction [the compound results in increased expression of ATF4 mRNA] (PMID 23892647)
- Thioctic Acid inhibits the reaction [the compound results in increased expression of ATF4 protein] (PMID 23892647)
- 1,2-Dihydroxybenzene-3,5-Disulfonic Acid Disodium Salt inhibits the reaction [the compound results in increased expression of and results in increased cleavage of ATF6 protein] (PMID 23892647)
- [the compound co-treated with antimony trichloride] results in increased expression of ATF6 mRNA (PMID 34091186)
- [the compound results in increased abundance of Reactive Oxygen Species] which results in increased expression of and results in increased cleavage of ATF6 protein (PMID 23892647)
- the compound results in increased expression of and results in increased cleavage of ATF6 protein (PMID 23892647)
- Thioctic Acid inhibits the reaction [the compound results in increased expression of and results in increased cleavage of ATF6 protein] (PMID 23892647)
- Thioctic Acid inhibits the reaction [the compound results in increased expression of ATF6 mRNA] (PMID 23892647)
- TFEB protein affects the reaction [the compound results in increased expression of ATG12 protein] (PMID 33462182)
- 3-methyladenine inhibits the reaction [the compound results in increased expression of ATG5 mRNA] (PMID 33462182)
- Acetylcysteine inhibits the reaction [the compound results in increased expression of ATG5 mRNA] (PMID 33462182)
- 3-methyladenine inhibits the reaction [the compound results in increased expression of ATG7 mRNA] (PMID 33462182)
- Acetylcysteine inhibits the reaction [the compound results in increased expression of ATG7 mRNA] (PMID 33462182)
- [the compound co-treated with antimony trichloride] results in decreased expression of ATP2A2 mRNA (PMID 34091186)
- the compound promotes the reaction [antimony trichloride results in decreased expression of ATP2A2 protein] (PMID 34091186)
- Metformin inhibits the reaction [the compound results in decreased expression of ATP5MC2 mRNA] (PMID 29095437)
- Acetylcysteine inhibits the reaction [the compound results in increased expression of BAK1 mRNA] (PMID 21533816)
- the compound promotes the reaction [Drugs, Chinese Herbal results in increased expression of BAK1 protein] (PMID 28587418)
- BAK1 protein affects the susceptibility to the compound (PMID 15979664)
- 18alpha,20beta-hydroxy-11-oxo-norolean-12-en-3beta-yl-2-O-beta-D-glucopyranurosyl-alpha-D-glucopyranosiduronate magnesium tetrahydrate inhibits the reaction [the compound results in increased expression of BAX protein] (PMID 33603344, 33846815, 35317438)
- Acetylcysteine inhibits the reaction [the compound results in increased expression of BAX mRNA] (PMID 21533816)
- the compound results in increased expression of and affects the localization of BAX protein (PMID 27638049)
- baicalin inhibits the reaction [the compound results in increased expression of BAX mRNA] (PMID 35088608)
- baicalin inhibits the reaction [the compound results in increased expression of BAX protein] (PMID 34333357, 35088608)
- BAX protein affects the susceptibility to the compound (PMID 15979664)
- MIR34A affects the reaction [the compound results in increased expression of BAX protein] (PMID 36707890)
- Propranolol inhibits the reaction [the compound results in increased expression of BAX protein] (PMID 36707890)
- Thioctic Acid inhibits the reaction [the compound results in increased expression of BAX mRNA] (PMID 23892647)
- 1,2-Dihydroxybenzene-3,5-Disulfonic Acid Disodium Salt inhibits the reaction [the compound results in increased expression of BBC3 mRNA] (PMID 23892647)
- Thioctic Acid inhibits the reaction [the compound results in increased expression of BBC3 mRNA] (PMID 23892647)
- 18alpha,20beta-hydroxy-11-oxo-norolean-12-en-3beta-yl-2-O-beta-D-glucopyranurosyl-alpha-D-glucopyranosiduronate magnesium tetrahydrate inhibits the reaction [the compound results in decreased expression of BCL2 protein] (PMID 33603344, 33846815, 35317438)
- the compound promotes the reaction [Drugs, Chinese Herbal results in decreased expression of BCL2 protein] (PMID 28587418)
- baicalin inhibits the reaction [the compound results in decreased expression of BCL2 mRNA] (PMID 35088608)
- baicalin inhibits the reaction [the compound results in decreased expression of BCL2 protein] (PMID 34333357, 35088608)
- Drugs, Chinese Herbal promotes the reaction [the compound results in decreased expression of BCL2 protein] (PMID 28587418)
- [Genistein co-treated with the compound] results in decreased expression of BCL2 protein (PMID 21078540)
- MIR34A affects the reaction [the compound results in decreased expression of BCL2 protein] (PMID 36707890)
- Propranolol inhibits the reaction [the compound results in decreased expression of BCL2 protein] (PMID 36707890)
- the compound promotes the reaction [Drugs, Chinese Herbal results in decreased expression of BCL2L1 protein] (PMID 28587418)
- Drugs, Chinese Herbal promotes the reaction [the compound results in decreased expression of BCL2L1 protein] (PMID 28587418)
- [Genistein co-treated with the compound] results in decreased expression of BCL2L1 protein (PMID 21078540)
- the compound promotes the reaction [Reserpine results in decreased expression of BDNF protein] (PMID 26114099)
- Resveratrol inhibits the reaction [the compound results in decreased expression of BDNF protein] (PMID 34050381)
- 3-methyladenine inhibits the reaction [the compound results in increased expression of BECN1 mRNA] (PMID 33462182)
- [Cisplatin co-treated with the compound] results in increased expression of BECN1 protein (PMID 31149761)
- the compound promotes the reaction [Drugs, Chinese Herbal results in increased cleavage of BID protein] (PMID 28587418)
- the compound promotes the reaction [Drugs, Chinese Herbal results in decreased expression of BIRC5 protein] (PMID 28587418)
- Drugs, Chinese Herbal promotes the reaction [the compound results in decreased expression of BIRC5 protein] (PMID 28587418)

Compound: Arsenic Trioxide (MeSH D000077237)
